GIMAP2 (Homo sapiens): relations recorded in Comparative Toxicogenomics Database
Gene-to-gene relations here were derived automatically, often by joining two papers through a shared chemical. They need not mean that one gene acts on the other.

GIMAP2 is affected by 4,4'-sulfonyldiphenol [PMID 31601247]; CGP 52608 [PMID 28238834]; N(alpha)-methyl-L-tryptophan [PMID 31054353]; atrazine [PMID 22378314]; calcitriol [PMID 16002434]; cisplatin [PMID 27594783]; cyclosporin A [PMID 20106945]; ethyl methanesulfonate [PMID 23649840]; methotrexate [PMID 24657277]; ozone [PMID 35430440]; paracetamol [PMID 29067470]; valproic acid [PMID 29154799].
GIMAP2 is in a complex with RORA.